Organism: Thermus thermophilus (strain ATCC 27634 / DSM 579 / HB8)

Sub-pathway: 5-aminolevulinate from L-glutamyl-tRNA(Glu)
Step 1 of 2: Glutamyl-tRNA reductase, gene hemA (TTHA1506), UniProt Q5SI68, EC 1.2.1.70
  (S)-4-amino-5-oxopentanoate + tRNA(Glu) + NADP(+) = L-glutamyl-tRNA(Glu) + NADPH + H(+) [RHEA:12344]
  Function: Catalyzes the NADPH-dependent reduction of glutamyl-tRNA(Glu) to glutamate 1-semialdehyde (GSA).
  Evidence for the pathway: by sequence model
Step 2 of 2: Glutamate-1-semialdehyde 2,1-aminomutase, gene hemL (TTHA0934), UniProt Q5SJS4, EC 5.4.3.8
  (S)-4-amino-5-oxopentanoate = 5-aminolevulinate [RHEA:14265]
  Cofactors: pyridoxal 5'-phosphate
  Location: Cytoplasm
  Evidence for the pathway: by sequence model

Sub-pathway: coproporphyrinogen-III from 5-aminolevulinate
Step 2 of 4: Porphobilinogen deaminase, gene hemC (TTHA0345), UniProt Q5SLE8, EC 2.5.1.61
  4 porphobilinogen + H2O = hydroxymethylbilane + 4 NH4(+) [RHEA:13185]
  Cofactors: dipyrromethane
  Function: Tetrapolymerization of the monopyrrole PBG into the hydroxymethylbilane pre-uroporphyrinogen in several discrete steps.
  Evidence for the pathway: by sequence model
Step 4 of 4: Uroporphyrinogen decarboxylase, gene hemE (TTHA0601), UniProt Q5SKP2, EC 4.1.1.37
  uroporphyrinogen III + 4 H(+) = coproporphyrinogen III + 4 CO2 [RHEA:19865]
  Location: Cytoplasm
  Evidence for the pathway: by sequence model

Pathway: protoporphyrin-IX biosynthesis (porphyrin-containing compound metabolism) in Thermus thermophilus (strain ATCC 27634 / DSM 579 / HB8).
